A KEGG ortholog group

## Reactions catalysed
  7,2'-Dihydroxy-4'-methoxy-isoflavanol <=> Medicarpin + H2O (R07738)

## Pathways
  Isoflavonoid biosynthesis (map00943)
  Metabolic pathways (map01100)
  Biosynthesis of secondary metabolites (map01110)

## Modules
  Pterocarpan biosynthesis, daidzein => medicarpin (M00942)

## Functional classification
  Enzymes > 4. Lyases > 4.2  Carbon-oxygen lyases > 4.2.1  Hydro-lyases > 4.2.1.139  this ortholog

Name of this ortholog: pterocarpan synthase
KEGG ortholog K25075
Symbol: PTS
EC: 4.2.1.139

## Cross-references
  GO: 0050229

## References
  Uchida K et al. The Missing Link in Leguminous Pterocarpan Biosynthesis is a Dirigent Domain-Containing Protein with Isoflavanol Dehydratase Activity. Plant Cell Physiol 58:398-408 (2017) doi:10.1093/pcp/pcw213
